PGR, progesterone receptor (Macaca mulatta)
===========================================

Lipid-related gene in the LIPID MAPS Proteome Database (LMP014529). Gene ID 613024. UniProt Q28854.

Synonyms: PR;
Alternate names: progesterone receptor;
Map Location: chromosome:14
KEGG pathways: Oocyte meiosis; Progesterone-mediated oocyte maturation
GO function: ligand-activated sequence-specific DNA binding RNA polymerase II transcription factor activity (IEA); RNA polymerase II core promoter proximal region sequence-specific DNA binding (IEA); RNA polymerase II core promoter proximal region sequence-specific DNA binding transcription factor activity involved in positive regulation of transcription (IEA); steroid hormone receptor activity (IEA)
GO process: epithelial cell maturation (IEA); negative regulation of gene expression (IEA); ovulation from ovarian follicle (IEA); progesterone receptor signaling pathway (IEA); regulation of epithelial cell proliferation (IEA); tertiary branching involved in mammary gland duct morphogenesis (IEA)
GO component: nucleus (IEA)
Domains: Nuclear hormone receptor, ligand-binding; Nuclear hormone receptor, ligand-binding, core